Pathway figure: SMAD4 activates Wnt signaling pathway to inhibit granulosa cell apoptosis
Paper: SMAD4 activates Wnt signaling pathway to inhibit granulosa cell apoptosis. Xing Du, et al. Cell Death Dis. 2020 May;11(5):373. PMC7228950, F7
Text mining of the figure suggests these Homo sapiens genes: SMAD4, FZD4

Caption: The schematic diagram depicting the mechanism that SMAD4 protects FZD4 expression and functions: (i) binds to the promoter of FZD4 and initiates FZD4 transcription directly; (ii) functions as a transcription factor for a pig novel lncRNA, SDNOR which further sponges miR-29c and relieves its suppression to FZD4.
